Copper
Sus scrofa, Comparative Toxicogenomics Database, MeSH D003300

Copper binds to protein:
- ATP7B (PMID 21084060)
- GNRH1 (PMID 16892001)

Copper results in increased expression of mRNA:
- IGF1 (PMID 22367704)

Interactions in context:
- Cholera Toxin inhibits the reaction [Copper binds to ATP7B protein] (PMID 21084060)
- Colforsin inhibits the reaction [Copper binds to ATP7B protein] (PMID 21084060)
- Cyclic AMP inhibits the reaction [Copper binds to ATP7B protein] (PMID 21084060)
- PRKACA protein inhibits the reaction [Copper binds to ATP7B protein] (PMID 21084060)
- [Copper binds to GNRH1 protein] which results in increased secretion of LHB protein (PMID 16892001)
